Pathway: fatty acid metabolism
Organism: Thermus thermophilus (strain ATCC 27634 / DSM 579 / HB8)

Class: Lipid metabolism

Member: Long-chain-fatty-acid--CoA ligase, gene TTHA0604, UniProt Q5SKN9, EC 6.2.1.3
  a long-chain fatty acid + ATP + CoA => a long-chain fatty acyl-CoA + AMP + diphosphate [RHEA:15421] PMID:15145952
  tetradecanoate + ATP + CoA => tetradecanoyl-CoA + AMP + diphosphate [RHEA:33619] PMID:15145952
  hexadecanoate + ATP + CoA => hexadecanoyl-CoA + AMP + diphosphate [RHEA:30751] PMID:15145952
  Cofactors: Mg(2+)
